Reaction: Adenosine 2',5'-bisphosphate + MSR <-> Enzyme-ligand complex (SABIO-RK)

Homo sapiens: [methionine synthase] reductase (EC 1.16.1.8), MTRR (Q9UBK8). Source: Mechanism of coenzyme binding to human methionine synthase reductase revealed through the crystal structure of the FNR-like module and isothermal titration calorimetry (PMID 17892308).
  MSR + Adenosine 2',5'-bisphosphate => Enzyme-ligand complex